# Flavonoid
KEGG compound C01579

[Reactions]
Flavonoid + [Reduced NADPH---hemoprotein reductase] + Oxygen <=> 3'-Hydroxyflavonoid + [Oxidized NADPH---hemoprotein reductase] + H2O (R03615, EC 1.14.14.82)

[Comment]
Generic compound in reaction hierarchy

[Cross-references]
PubChem: 4735
